Caption: Changes in amino acid and protein metabolism throughout the menstrual cycle. Schematic representation of phase-dependent regulation of protein metabolism. During the estradiol (E2)-dominant follicular phase, anabolic processes are enhanced, including increased muscle protein synthesis, mechanistic target of rapamycin (mTOR) activation, and cellular growth, mediated by estrogen receptor (ER) signaling. In contrast, the progesterone (P4)-dominant luteal phase is characterized by a shift toward catabolic processes, including increased protein oxidation, amino acid breakdown, and elevated nitrogen excretion. At the cellular level, E2 promotes mTOR pathway activation and muscle protein accretion, whereas in the luteal phase, increased amino acid oxidation occurs at the mitochondrial level, involving branched-chain amino acid (BCAAs) metabolism, leucine signaling, and ATP production. Abbreviations: E2, estradiol; P4, progesterone; mTOR, mechanistic target of rapamycin; ER, estrogen receptor; BCAA, branched-chain amino acids; ATP, adenosine triphosphate
Paper: An Overview of the Impact of the Menstrual Cycle on Nutrient Metabolism: An Integrative Perspective. Cielo García-Montero, et al. Nutrients. 2026 Apr;18(7). PMC13074570, F5
Pathway figure: Changes in amino acid and protein metabolism throughout the menstrual cycle
